Pathway: glycerol degradation via glycerol kinase pathway
Organism: Haemophilus ducreyi (strain 35000HP / ATCC 700724)

Class: Polyol metabolism

Sub-pathway: glycerone phosphate from sn-glycerol 3-phosphate (anaerobic route)
Step 1 of 1: Anaerobic glycerol-3-phosphate dehydrogenase subunit B, gene glpB (HD_1158), UniProt Q7VM49, EC 1.1.5.3
  a quinone + sn-glycerol 3-phosphate = dihydroxyacetone phosphate + a quinol [RHEA:18977]
  Cofactors: FMN
  Function: Conversion of glycerol 3-phosphate to dihydroxyacetone. Uses fumarate or nitrate as electron acceptor.
  Evidence for the pathway: by sequence model
